Type: synthetic organic

Targets:
interleukin 1 receptor associated kinase 3 [IRAK3] (inhibitor, inhibition; human; PMID 21967808)
MET proto-oncogene, receptor tyrosine kinase [MET] (inhibitor, inhibition; pIC50 7.6; human; PMID 21967808)
sugen kinase 110 [SBK3] (inhibitor, inhibition; human; PMID 21967808)
tyrosine kinase with immunoglobulin like and EGF like domains 1 [TIE1] (inhibitor, inhibition; human; PMID 21967808)
unc-51 like autophagy activating kinase 1 [ULK1] (inhibitor, inhibition; human; PMID 21967808)

Ligand: compound R-16 [PMID: 21967808]